# Sfrp2
Organism: Mus musculus
Protein name: Secreted frizzled-related protein 2

Ligands in cell-cell communication lists:
1. Wnt1 (Proto-oncogene Wnt-1): listed by Yuzwa 2016